Organism: Rattus norvegicus
Source: CORUM 5.0

Subunits:
1. Tomm20
2. Tomm22
3. Tomm70

Complex: TOM subcomplex (Tomm20, Tomm22, Tomm70), mitochondrial